EC 3.5.1.48: acetylspermidine deacetylase

Other names: N(1)-acetylspermidine amidohydrolase; N(8)-acetylspermidine amidohydrolase; N(8)-acetylspermidine deacetylase; N(8)-monoacetylspermidine deacetylase; N-acetylspermidine deacetylase
Class: Hydrolases (EC 3.-.-.-) > Acting on carbon-nitrogen bonds, other than peptide bonds (EC 3.5.-.-) > In linear amides (EC 3.5.1.-)
Reaction catalysed:
- N(8)-acetylspermidine + H2O = spermidine + acetate
Rhea reactions: N(8)-acetylspermidine + H2O = spermidine + acetate (RHEA:23928)
Comments:
- It was initially thought that N(1)-acetylspermidine was the substrate for this deacetylase reaction but this has since been disproved.
Cofactors recorded on its proteins: Zn(2+) (1)
Pathways recorded on its proteins:
- Amine and polyamine metabolism (1)

Swiss-Prot proteins (5 in 5 organisms):
- Danio rerio (Zebrafish) (Brachydanio rerio): hdac10 (F1QCV2)
- Homo sapiens (Human): HDAC10 (Q969S8)
- Mus musculus (Mouse): Hdac10 (Q6P3E7)
- Mycoplana ramosa (Mycoplana bullata): aphA (Q48935)
- Rattus norvegicus (Rat): Hdac10 (Q569C4)
